Automatic matches of the figure's words to Homo sapiens gene names (unchecked): PTH2, PTHLH, PHOSPHO1, CS, PHEX, FGF23, ENTPD5

Caption: Evolutionary history of the PTH family in vertebrates. A) Analysis reveals 4 PTH ohnologs (PTH1–4) that arose because of 2 rounds of 1R/2R WGD in early vertebrates and third round (3R) in teleosts (a/b paralogs). The absence of Pth4 in eutherian mammals is related to an ancestral gene loss that likely occurred when this clade diverged from metatherian mammals. B) This loss is concomitant with the recruitment of PTH1 from parathyroid glands in eutherians to provide an equivalent function to the Pth4 neuropeptide in bone mineral homeostasis, as it is represented by zebrafish and human diagrams, in which both PTH peptides provoke similar responses in phosphate and calcium homeostasis, acting in bone and regulating the expression of the same regulatory genes in homologous organs.
Paper: Pth4, an ancient parathyroid hormone lost in eutherian mammals, reveals a new brain-to-bone signaling pathway. Paula Suarez-Bregua, et al. FASEB J. 2017 Feb;31(2):569-583. PMC5240660, F9
Pathway figure: Evolutionary history of the PTH family in vertebrates
